An enzyme

[Reaction]
  ATP + D-hamamelose = ADP + D-hamamelose 2'-phosphate

[Reactions in KEGG]
  ATP + D-Hamamelose <=> ADP + D-Hamamelose 2(1)-phosphate (R03766)

[Substrates]
  ATP; D-hamamelose

[Products]
  ADP; D-hamamelose 2'-phosphate

Name of this enzyme: hamamelose kinase
EC 2.7.1.102
Class: Transferases > Transferring phosphorus-containing groups > Phosphotransferases with an alcohol group as acceptor
Systematic name: ATP:D-hamamelose 2'-phosphotransferase
Also called: hamamelose kinase (phosphorylating); hamamelosekinase (ATP: hamamelose 2'-phosphotransferase); ATP/hamamelose 2'-phosphotransferase

[Comment]
  Also acts, more slowly, on D-hamamelitol.

[History]
  EC 2.7.1.102 created 1983

[References]
  Beck E et al. Purification and properties of hamamelosekinase. Eur J Biochem 107:485-9 (1980) PMID:6249593
